# HOXC11
Type: protein
Organism: Homo sapiens
Identifier: O43248
Protein name: Homeobox protein Hox-C11

Targets:
1. HOXC11 up-regulates HNF1A (indirect). PMID 9582375
2. HOXC11 increases the expression of S100B by transcriptional regulation. PMID 17488478